Ankrah2018 - The cost of metabolic interactions in symbioses between insects and bacteria with reduced genomes  cicada symbiosis (BioModels MODEL1806250005): Exchange and demand reactions
Organism: Neotibicen canicularis
66 reactions.

Boundary reactions, sulcia, enters the system: ferredoxin (oxidized form 4:2); [4Fe-4S] iron-sulfur cluster; SufSE sulfur acceptor complex; Ubiquinone-8; Ferrocytochrome c.

Boundary reactions, sulcia, leaves the system: Ubiquinol-8; Ferricytochrome c; SufSE with bound sulfur; lipoate (protein bound); ferredoxin (reduced form 4:2).

Boundary reactions, hodgkinia, enters the system: ATP.

Boundary reactions, hodgkinia, leaves the system: ADP; Phosphate; Diphosphate; Inorganic triphosphate.

Boundary reactions, neotibicen, enters the system: Octanoyl-ACP (n-C8:0ACP); Ubiquinone-8; Ferrocytochrome c.

Boundary reactions, neotibicen, leaves the system: Ferricytochrome c; Oxidized glutathione; Ubiquinol-8; 6,7-Dihydrobiopterin.

Boundary reactions, extracellular, leaves the system: 5-deoxyribose; 5-Deoxyadenosine; Formate; Glycolaldehyde; S-Adenosyl-4-methylthio-2-oxobutanoate; Methanol; Acetate; CO2; Inorganic triphosphate.

Boundary reactions, extracellular, both ways: H+; O2; H2O; Fe2+; Phosphate; Sulfate; L-Cysteine; Ammonium; D-Glucose; Nicotinate D-ribonucleotide; Thiamine diphosphate; Dihydropteroate; Pyridoxine 5-phosphate; (R)-Pantothenate; Co2+; L-Alanine; L-Arginine; L-Asparagine; L-Aspartate; L-Cysteine; L-Glutamate; L-Glutamine; Glycine; L-Histidine; L-Isoleucine; L-Leucine; L-Lysine; L-Methionine; L-Phenylalanine; L-Proline; L-Serine; L-Threonine; L-Tryptophan; L-Tyrosine; L-Valine.